Organism: Chlorobium chlorochromatii (strain CaD3)

Sub-pathway: D-glyceraldehyde 3-phosphate and beta-D-fructose 6-phosphate from D-ribose 5-phosphate and D-xylulose 5-phosphate (non-oxidative stage)
Step 2 of 3: Transaldolase, gene tal (Cag_0074), UniProt Q3ANX8, EC 2.2.1.2
  D-sedoheptulose 7-phosphate + D-glyceraldehyde 3-phosphate = D-erythrose 4-phosphate + beta-D-fructose 6-phosphate [RHEA:17053]
  Location: Cytoplasm
  Evidence for the pathway: by sequence model

Pathway: pentose phosphate pathway (carbohydrate degradation) in Chlorobium chlorochromatii (strain CaD3).
